Ortholog: hydroxycinnamoyl-CoA:5-hydroxyanthranilate N-hydroxycinnamoyltransferase
KEGG ortholog K25042
Symbol: HHT
EC: 2.3.1.302

Functional classification
  KEGG Orthology (KO) > Not Included in Pathway or Brite > Unclassified: metabolism > Enzymes with EC numbers
  Enzymes > 2. Transferases > 2.3  Acyltransferases > 2.3.1  Transferring groups other than aminoacyl groups > 2.3.1.302  hydroxycinnamoyl-CoA:5-hydroxyanthranilate N-hydroxycinnamoyltransferase

Genes in model organisms
  Oryza sativa japonica (Japanese rice): HCT2, HCT1

References
  Yang Q et al. Analysis of the involvement of hydroxyanthranilate hydroxycinnamoyltransferase and caffeoyl-CoA 3-O-methyltransferase in phytoalexin biosynthesis in oat. Mol Plant Microbe Interact 17:81-9 (2004) doi:10.1094/MPMI.2004.17.1.81
  Li Z et al. The Biosynthetic Pathway of Major Avenanthramides in Oat. Metabolites 9:E163 (2019) doi:10.3390/metabo9080163
